Source: MetaCyc pathway diagram

Processes:
1. methylacrylyl-CoA + glutathione + H2O => H+ + 2-(glutathion-S-yl)-2-carboxypropane + coenzyme A
2. H2O + 2-(glutathion-S-yl)-2-carboxypropane => γ-L-glutamyl-(S)-2-carboxypropyl-L-cysteine + gly
3. γ-L-glutamyl-(S)-2-carboxypropyl-L-cysteine => γ-L-glutamyl-(S)-trans-1-propenyl-L-cysteine + formate
4. H2O + γ-L-glutamyl-(S)-trans-1-propenyl-L-cysteine => glu + S-trans-1-propenyl-L-cysteine
5. S-trans-1-propenyl-L-cysteine + H2O + O2 => hydrogen peroxide + (+)-trans-isoalliin
6. (+)-trans-isoalliin => 2-aminoprop-2-enoate + (E) 1-propenylsulfenate
   catalysed by: alliinase; alliin lyase
7. (E) 1-propenylsulfenate => (Z)-propanethial S-oxide
   catalysed by: Lfs
8. A + H+ + 2-(glutathion-S-yl)-2-carboxypropane => A(H2) + 2-(glutathion-S-yl)-propene + CO2
9. 2-(glutathion-S-yl)-propene + H2O => gly + γ-L-glutamyl-[(S)-allyl]-L-cysteine
10. γ-L-glutamyl-[(S)-allyl]-L-cysteine + H2O => S-allyl-L-cysteine + glu
11. H2O + S-allyl-L-cysteine + O2 => alliin + hydrogen peroxide
   catalysed by: alliin oxidase
12. alliin => allylsulfenate + 2-aminoprop-2-enoate
   catalysed by: Alliin lyase; methliin lyase / alliin lyase
13. ethanethiol + O-acetyl-L-serine => acetate + H+ + S-ethyl-L-cysteine
14. O2 + S-ethyl-L-cysteine + H2O => ethiin + hydrogen peroxide
   catalysed by: MetC
15. ethiin => 2-aminoprop-2-enoate + ethylsulfenate
   catalysed by: alliinase; S-alk(en)-L-cysteine sulfoxide lyase (needs or is activated by PLP) (inhibited by hydroxylamine)
16. 2-aminoprop-2-enoate + H2O => pyruvate + ammonium
17. 2 allylsulfenate => allicin + H2O
18. allicin => allylsulfenate + thioacrolein
19. 2 (E) 1-propenylsulfenate => thiosulfinate + H2O
20. 2 thioacrolein => 3-vinyl-[4H]-1,2-dithin
21. 2 ethylsulfenate => H2O + diethyl thiosulfinate
22. 2 thioacrolein => 2-vinyl-[4H]-1,3-dithin

This is the pathway superpathway of Allium flavor precursors

Identifier: PWY-6176
